Organism: Escherichia coli K-12 MG1655
EC: 3.4.-.-
General function: regulation of cell shape

Gene Ontology:
Function: cell wall organization; hydrolase activity; peptidoglycan biosynthetic process; regulation of cell shape; transferase activity, transferring glycosyl groups

Protein: Putative L,D-transpeptidase YafK (yafK, b0224, UniProt P0AA99)